ARMC12
Organism: Homo sapiens
Identifier: Q5T9G4
Protein name: Armadillo repeat-containing protein 12

Regulation collected from pathway and interaction resources:
1. E2F4 (Transcription factor E2F4) regulates transcription of ARMC12 [HTRIdb; PMID 17531812]

Intercellular roles and location: intracellular, transmembrane